Curated chemical-gene interactions, Comparative Toxicogenomics Database
Organism: Carassius auratus

The compound results in decreased activity of protein:
- ACHE (PMID 15041264)

Compound: Parathion (MeSH D010278)
